Apicoplast Kae1api-protein interactions

Organism: Plasmodium falciparum 3D7
Source: Malaria Parasite Metabolic Pathways (MPMP)

Proteins in the map:
- EF-Ts: PF3D7_0305000 (elongation factor Ts)
- IspG (EC 1.17.7.1): PF3D7_1022800 (4-hydroxy-3-methylbut-2-en-1-yl diphosphate synthase (ferredoxin), putative)
- Kae1api (EC 2.6.99.4): PF3D7_0408900 (tRNA N6-adenosine threonylcarbamoyltransferase)
- RNA helicase (EC 3.6.4.13): PF3D7_0504400 (ATP-dependent helicase, putative)

Category: Physiology > Apicoplast functions
